# enhanced entry protein EnhC
KEGG ortholog K15474
Symbol: enhC

Pathways:
- Legionellosis (map05134)
